lipid IVA 3-deoxy-D-manno-octulosonic acid transferase
Rhea reaction RHEA:67844

Enzyme classification: EC 2.4.99.12, lipid IVA 3-deoxy-D-manno-octulosonic acid transferase
Equation: a lipid IVA + CMP-3-deoxy-beta-D-manno-octulosonate = an alpha-Kdo-(2->6)-lipid IVA + CMP + H(+)
Left side:
- a lipid IVA [a lipid IVA(4−)]: CHEBI:176425; formula C24H34N2O23P2R4, charge -4; SMILES *[C@@H](O)CC(=O)N[C@H]1[C@H](OC[C@H]2O[C@H](OP(=O)([O-])[O-])[C@H](NC(=O)C[C@@H](*)O)[C@@H](OC(=O)C[C@@H](*)O)[C@@H]2O)O[C@H](CO)[C@@H](OP(=O)([O-])[O-])[C@@H]1OC(=O)C[C@@H](*)O
- CMP-3-deoxy-beta-D-manno-octulosonate [CMP-3-deoxy-β-D-manno-octulosonate(2−)]: CHEBI:85987; formula C17H24N3O15P, charge -2; SMILES Nc1ccn([C@@H]2O[C@H](COP(=O)([O-])O[C@@]3(C(=O)[O-])C[C@@H](O)[C@@H](O)[C@@H]([C@H](O)CO)O3)[C@@H](O)[C@H]2O)c(=O)n1
Right side:
- an alpha-Kdo-(2->6)-lipid IVA [a Kdo-lipid IVA(5−)]: CHEBI:176428; formula C32H45N2O30P2R4, charge -5; SMILES *[C@@H](O)CC(=O)N[C@H]1[C@H](OC[C@H]2O[C@H](OP(=O)([O-])[O-])[C@H](NC(=O)C[C@@H](*)O)[C@@H](OC(=O)C[C@@H](*)O)[C@@H]2O)O[C@H](CO[C@]2(C(=O)[O-])C[C@@H](O)[C@@H](O)[C@@H]([C@H](O)CO)O2)[C@@H](OP(=O)([O-])[O-])[C@@H]1OC(=O)C[C@@H](*)O
- CMP [cytidine 5'-monophosphate(2−)]: CHEBI:60377; formula C9H12N3O8P, charge -2; SMILES Nc1ccn([C@@H]2O[C@H](COP(=O)([O-])[O-])[C@@H](O)[C@H]2O)c(=O)n1
- H(+) [hydron]: CHEBI:15378; formula H, charge 1; SMILES [H+]
Reaction SMILES (left to right): *[C@@H](O)CC(=O)N[C@H]1[C@H](OC[C@H]2O[C@H](OP(=O)([O-])[O-])[C@H](NC(=O)C[C@@H](*)O)[C@@H](OC(=O)C[C@@H](*)O)[C@@H]2O)O[C@H](CO)[C@@H](OP(=O)([O-])[O-])[C@@H]1OC(=O)C[C@@H](*)O.[H][C@]1([C@H](O)CO)O[C@](OP(=O)([O-])OC[C@H]2O[C@@H](N3C=CC(N)=NC3=O)[C@H](O)[C@@H]2O)(C(=O)[O-])C[C@@H](O)[C@H]1O>>*[C@@H](O)CC(=O)N[C@H]1[C@H](OC[C@H]2O[C@H](OP(=O)([O-])[O-])[C@H](NC(=O)C[C@@H](*)O)[C@@H](OC(=O)C[C@@H](*)O)[C@@H]2O)O[C@H](CO[C@]2(C(=O)[O-])C[C@@H](O)[C@@H](O)[C@@H]([C@H](O)CO)O2)[C@@H](OP(=O)([O-])[O-])[C@@H]1OC(=O)C[C@@H](*)O.NC1=NC(=O)N([C@@H]2O[C@H](COP(=O)([O-])[O-])[C@@H](O)[C@H]2O)C=C1.[H+]
Status: approved, chemically balanced.
Cross-references: MetaCyc RXN-22486
General form of 1 reaction(s):
- lipid IVA (E. coli) + CMP-3-deoxy-beta-D-manno-octulosonate = alpha-Kdo-(2->6)-lipid IVA (E. coli) + CMP + H(+) (RHEA:28066)

Literature: PMID:7744029, PMID:8748024, PMID:10952982, PMID:19546212, PMID:9195966, PMID:10951204, PMID:1382060, PMID:10198035, PMID:22474366
